Pathway figure: Kinase signaling cascades: an updated mechanistic landscape
Paper: Kinase signaling cascades: an updated mechanistic landscape. Ruth Nussinov, et al. Chem Sci. 2025 Aug 19;16(35). PMC12378555, F2
Automatic matches of the figure's words to Homo sapiens gene names (unchecked): PTEN, MTOR, TSC2, TSC1, MDM2, EIF4E, RPS6, PDK1, BAD, FOXO1

Caption: The P13K/AKT/mTOR pathway. RTKs recruit and activate PI3K when stimulated by insulin or IGF. Active PI3K then converts PIP2 to PIP3. AKT is recruited to the membrane by PIP3 and activated by PDK1 and mTORC2. Active AKT then phosphorylates a number of proteins, regulating their functions. AKT phosphorylation activates or inhibits these targets, thereby regulating their functions. Upon phosphorylation by AKT, TSC1/2 is inhibited, which increases the active form of RHEB, which then activates mTORC1 allosterically at the lysosomal membrane. mTORC1 phosphorylates S6K1 and 4E-BP1. S6K1 activates rpS6. The phosphorylation of 4E-BP1 removes its inhibitory role on eIF4E. S6K1 and eIF4E participate in translational activation and regulate cell growth and metabolism; PRAS40 interacts with 14-3-3, inhibiting its function as a regulator of mTOR signaling; MDM2 is activated and translocates to the nucleus, where it subsequently degrades p53 through ubiquitination. This results in the inhibition of apoptosis and the promotion of cell survival and proliferation. p53 is a tumor suppressor that regulates cell cycle arrest, DNA repair, apoptosis, autophagy, and metabolism; BAD binds to 14-3-3, thereby preventing its interaction with Bcl-xL and inhibiting apoptosis; FOXO1 is inhibited, which prevents its translocation to the nucleus and its function as a transcription factor for apoptosis and cell cycle arrest; GSK3β is inhibited, which has a broad impact on various cellular processes, including the promotion of cell survival, growth, and proliferation, and the inhibition of apoptosis. GSK3β, a serine/threonine kinase, plays a crucial role in metabolism, cell cycle regulation, cell proliferation, cell differentiation, cell survival, Wnt signaling regulation, and neuronal development; YAP is inhibited by interacting with 14-3-3, which prevents its translocation to the nucleus and functions as a transcriptional coactivator. YAP inhibition affects cell growth, differentiation, and apoptosis; ASK1 is inhibited, and its activity is decreased, which promotes cell survival and inhibits apoptosis. ASK1 is involved in the activation of JNK and p38 pathways, as well as inflammatory cytokine production; IKKα is activated, which subsequently activates NF-κB. This leads to cell survival and proliferation. In contrast, ERK phosphorylation inhibits IKKα; CHK1 is inhibited and moves into the cytoplasm. When DNA is damaged, CHK1 inhibits CDC25 phosphatase activation on CDK1 but activates Wee1 kinase inhibition on CDK1, resulting in G2/M checkpoint arrest; both p21 and p27 are inhibited and move into the cytoplasm. These proteins (p21Cip1, or p21Waf1, and p27Kip1) are primarily CDK2 inhibitors, arresting the G2/S checkpoint. Abbreviations: 4E-BP1, eukaryotic translation initiation factor 4E (eIF4E)-binding protein; ASK1, apoptosis signal-regulating kinase 1; BAD, Bcl2-associated agonist of cell death; CDC25, cell division cycle 25; CHK1, cell cycle checkpoint kinase 1; FOXO1, forkhead box protein O1, a.k.a. FKHR; IGF, insulin-like growth factor; IKKα, IκB kinase α; IRS, insulin receptor substrate; MDM2, murine double minute 2; NF-κB, nuclear factor-kappa B; PRAS40, proline-rich AKT substrate 40 kDa; RHEB, Ras homolog enriched in brain; TSC1/2, tuberous sclerosis complex 1/2; YAP, Yes-associated protein
